Bone morphogenetic proteins on epithelial repair
Effects of bone morphogenetic proteins on epithelial repair. Yu Hou, et al. Exp Biol Med (Maywood). 2021 Nov;246(21):2269-2277. PMC8581822, F2

The molecular mechanism of the BMP signaling pathway. The BMP ligand outside cells can combine with the receptor complex formed by the type I and type II receptors. The complex activates either the typical pathway or the atypical pathway. In the typical pathway, the signal transduction complex phosphorylates the SMAD1/5/8. Being phosphorylated, the SMAD1/5/8 can bind to SMAD4 to form a complex, and then go through the nuclear membrane through the nuclear pore to regulate the expression of target genes. Moreover, the combination of BMP and its receptor can regulate other signal cascades to adjust the target gene expression (atypical pathway). (A color version of this figure is available in the online journal.)
